2-nitrotoluene degradation

Source: MetaCyc pathway diagram

Processes:
1. NADH + O2 + 2-nitrotoluene => NAD+ + nitrite + 3-methylcatechol
   catalysed by: nitroarene dioxygenase complex (nitroarene dioxygenase ferredoxin reductase component, nitroarene dioxygenase oxygenase α subunit, nitroarene dioxygenase oxygenase β subunit, nitroarene dioxygenase ferredoxin component); 2-nitrotoluene dioxygenase complex (2-nitrotoluene dioxygenase complex ferredoxin reductase component, 2-nitrotoluene dioxygenase complex oxygenase component α subunit, 2-nitrotoluene dioxygenase complex ferredoxin component, 2-nitrotoluene dioxygenase complex oxygenase component β subunit); nitroarene dioxygenase complex (nitroarene dioxygenase complex oxygenase component β subunit, nitroarene dioxygenase complex oxygenase component α subunit, nitroarene dioxygenase complex ferredoxin reductase component, nitroarene dioxygenase complex ferredoxin component)
2. 3-methylcatechol + O2 => H+ + (2Z,4E)-2-hydroxy-5-methyl-6-oxohexa-2,4-dienoate
   catalysed by: 3-methylcatechol 2,3-dioxygenase; TbuE; TodE; TomB
3. (2Z,4E)-2-hydroxy-5-methyl-6-oxohexa-2,4-dienoate + H2O => H+ + acetate + (2Z)-2-hydroxypenta-2,4-dienoate
   catalysed by: 2-hydroxy-6-oxohepta-2,4-dienoate hydrolase; 2-hydroxymuconate semialdehyde hydrolase; TodF

Identifier: PWY-5641
